MTNR1B: pathway-derived functional interactions
Reactome functional interaction network. Organism: Homo sapiens.

- MTNR1B is functionally linked, without direction, to [same complex, shared input] GNAI1, GNAI2, GNAI3, GNAT3, GNB1, GNG2.
- MTNR1B is inhibited by (-) [inhibition] GPSM1, GPSM3.